3'-T1 (cpd23696) in ModelSEED biochemistry

formula C15H14INO4, charge 0, mass 399.0; SMILES [NH3+][C@@H](Cc1ccc(Oc2ccc(O)c(I)c2)cc1)C(=O)[O-]; InChIKey RUIUIJSMLKJUDC-ZDUSSCGKSA-N

Synonyms: 3'-monoiodothyronine; L-tyrosine, O-(4-hydroxy-3-iodophenyl)-

MetaCyc CPD-13010

Formed in:
- 2-amino-3-[4-(4-hydroxy-3-iodophenoxy)-3-iodophenyl]propanoic acid + Donor-H2 <=> H+ + I- + Acceptor + 3'-T1 (rxn22328)
- 3',5'-diiodo-L-thyronine + Donor-H2 <=> H+ + I- + Acceptor + 3'-T1 (rxn22336, EC 1.21.99.4, 1.97.1.10)
Consumed in:
- 3'-T1 + Donor-H2 <=> H+ + I- + Acceptor + 4-(4-hydroxyphenoxy)-L-phenylalanine (rxn22330)